Pyrroloquinoline-quinone synthase (gene PQQC, UniProt Q0BQS6, HMDBP14150); also called Coenzyme PQQ synthesis protein C, Pyrroloquinoline quinone biosynthesis protein C

Organism: Granulibacter bethesdensis CGDNIH1
EC: 1.3.3.11
Specific function: Ring cyclization and eight-electron oxidation of 3a-(2-amino-2-carboxyethyl)-4,5-dioxo-4,5,6,7,8,9-hexahydroquinoline-7,9-dicarboxylic-acid to PQQ.
Domains: TENA_THI-4 (PF03070)

Pathways
pyrroloquinoline quinone biosynthesis

Associated metabolites
Pyrroloquinoline

Gene Ontology
Biological process: pyrroloquinoline quinone biosynthetic process
Molecular function: pyrroloquinoline-quinone synthase activity

References
PMID 17827295